5-chloro-N2-[2-methoxy-4-[4-(4-methyl-1-piperazinyl)-1-piperidinyl]phenyl]-N4-(2-propan-2-ylsulfonylphenyl)pyrimidine-2,4-diamine
Type: chemical
Organism: Homo sapiens
Identifier: CHEBI:91338

Targets:
5-chloro-N2-[2-methoxy-4-[4-(4-methyl-1-piperazinyl)-1-piperidinyl]phenyl]-N4-(2-propan-2-ylsulfonylphenyl)pyrimidine-2,4-diamine (chemical) down-regulates ALK by chemical inhibition. Other
5-chloro-N2-[2-methoxy-4-[4-(4-methyl-1-piperazinyl)-1-piperidinyl]phenyl]-N4-(2-propan-2-ylsulfonylphenyl)pyrimidine-2,4-diamine (chemical) down-regulates the activity of ALK by chemical inhibition. PMID 22037378